4-(5-benzo(1,3)dioxol-5-yl-4-pyridin-2-yl-1H-imidazol-2-yl)benzamide (part 58 of 119)
Homo sapiens, Comparative Toxicogenomics Database, MeSH C459179

- [NOG protein co-treated with methylmercuric chloride co-treated with dorsomorphin co-treated with 4-(5-benzo(1,3)dioxol-5-yl-4-pyridin-2-yl-1H-imidazol-2-yl)benzamide] results in increased expression of KMT2D mRNA (PMID 27188386)
- [NOG protein co-treated with Phenylmercuric Acetate co-treated with dorsomorphin co-treated with 4-(5-benzo(1,3)dioxol-5-yl-4-pyridin-2-yl-1H-imidazol-2-yl)benzamide] results in decreased expression of KMT5B mRNA (PMID 27188386)
- [NOG protein co-treated with Valproic Acid co-treated with dorsomorphin co-treated with 4-(5-benzo(1,3)dioxol-5-yl-4-pyridin-2-yl-1H-imidazol-2-yl)benzamide] results in decreased expression of KMT5B mRNA (PMID 27188386)
- [NOG protein co-treated with mercuric bromide co-treated with dorsomorphin co-treated with 4-(5-benzo(1,3)dioxol-5-yl-4-pyridin-2-yl-1H-imidazol-2-yl)benzamide] results in decreased expression of KNDC1 mRNA (PMID 27188386)
- [NOG protein co-treated with Phenylmercuric Acetate co-treated with dorsomorphin co-treated with 4-(5-benzo(1,3)dioxol-5-yl-4-pyridin-2-yl-1H-imidazol-2-yl)benzamide] results in decreased expression of KNDC1 mRNA (PMID 27188386)
- [NOG protein co-treated with trichostatin A co-treated with dorsomorphin co-treated with 4-(5-benzo(1,3)dioxol-5-yl-4-pyridin-2-yl-1H-imidazol-2-yl)benzamide] results in decreased expression of KNL1 mRNA (PMID 27188386)
- [NOG protein co-treated with Phenylmercuric Acetate co-treated with dorsomorphin co-treated with 4-(5-benzo(1,3)dioxol-5-yl-4-pyridin-2-yl-1H-imidazol-2-yl)benzamide] results in decreased expression of KNOP1 mRNA (PMID 27188386)
- [NOG protein co-treated with Phenylmercuric Acetate co-treated with dorsomorphin co-treated with 4-(5-benzo(1,3)dioxol-5-yl-4-pyridin-2-yl-1H-imidazol-2-yl)benzamide] results in increased expression of KPNA1 mRNA (PMID 27188386)
- [NOG protein co-treated with trichostatin A co-treated with dorsomorphin co-treated with 4-(5-benzo(1,3)dioxol-5-yl-4-pyridin-2-yl-1H-imidazol-2-yl)benzamide] results in decreased expression of KPNA5 mRNA (PMID 27188386)
- [NOG protein co-treated with Valproic Acid co-treated with dorsomorphin co-treated with 4-(5-benzo(1,3)dioxol-5-yl-4-pyridin-2-yl-1H-imidazol-2-yl)benzamide] results in decreased expression of KPNA5 mRNA (PMID 27188386)
- [NOG protein co-treated with mercuric bromide co-treated with dorsomorphin co-treated with 4-(5-benzo(1,3)dioxol-5-yl-4-pyridin-2-yl-1H-imidazol-2-yl)benzamide] results in decreased expression of KRAS mRNA (PMID 27188386)
- [NOG protein co-treated with p-Chloromercuribenzoic Acid co-treated with dorsomorphin co-treated with 4-(5-benzo(1,3)dioxol-5-yl-4-pyridin-2-yl-1H-imidazol-2-yl)benzamide] results in decreased expression of KRAS mRNA (PMID 27188386)
- [NOG protein co-treated with entinostat co-treated with dorsomorphin co-treated with 4-(5-benzo(1,3)dioxol-5-yl-4-pyridin-2-yl-1H-imidazol-2-yl)benzamide] results in increased expression of KREMEN1 mRNA (PMID 27188386)
- [NOG protein co-treated with Panobinostat co-treated with dorsomorphin co-treated with 4-(5-benzo(1,3)dioxol-5-yl-4-pyridin-2-yl-1H-imidazol-2-yl)benzamide] results in increased expression of KREMEN1 mRNA (PMID 27188386)
- [NOG protein co-treated with Valproic Acid co-treated with dorsomorphin co-treated with 4-(5-benzo(1,3)dioxol-5-yl-4-pyridin-2-yl-1H-imidazol-2-yl)benzamide] results in increased expression of KREMEN1 mRNA (PMID 27188386)
- [NOG protein co-treated with Phenylmercuric Acetate co-treated with dorsomorphin co-treated with 4-(5-benzo(1,3)dioxol-5-yl-4-pyridin-2-yl-1H-imidazol-2-yl)benzamide] results in increased expression of KRT17 mRNA (PMID 27188386)
- [NOG protein co-treated with belinostat co-treated with dorsomorphin co-treated with 4-(5-benzo(1,3)dioxol-5-yl-4-pyridin-2-yl-1H-imidazol-2-yl)benzamide] results in increased expression of KRT18 mRNA (PMID 27188386)
- [NOG protein co-treated with entinostat co-treated with dorsomorphin co-treated with 4-(5-benzo(1,3)dioxol-5-yl-4-pyridin-2-yl-1H-imidazol-2-yl)benzamide] results in increased expression of KRT18 mRNA (PMID 27188386)
- [NOG protein co-treated with mercuric bromide co-treated with dorsomorphin co-treated with 4-(5-benzo(1,3)dioxol-5-yl-4-pyridin-2-yl-1H-imidazol-2-yl)benzamide] results in increased expression of KRT18 mRNA (PMID 27188386)
- [NOG protein co-treated with Panobinostat co-treated with dorsomorphin co-treated with 4-(5-benzo(1,3)dioxol-5-yl-4-pyridin-2-yl-1H-imidazol-2-yl)benzamide] results in increased expression of KRT18 mRNA (PMID 27188386)
- [NOG protein co-treated with p-Chloromercuribenzoic Acid co-treated with dorsomorphin co-treated with 4-(5-benzo(1,3)dioxol-5-yl-4-pyridin-2-yl-1H-imidazol-2-yl)benzamide] results in increased expression of KRT18 mRNA (PMID 27188386)
- [NOG protein co-treated with Phenylmercuric Acetate co-treated with dorsomorphin co-treated with 4-(5-benzo(1,3)dioxol-5-yl-4-pyridin-2-yl-1H-imidazol-2-yl)benzamide] results in increased expression of KRT18 mRNA (PMID 27188386)
- [NOG protein co-treated with trichostatin A co-treated with dorsomorphin co-treated with 4-(5-benzo(1,3)dioxol-5-yl-4-pyridin-2-yl-1H-imidazol-2-yl)benzamide] results in increased expression of KRT18 mRNA (PMID 27188386)
- [NOG protein co-treated with Valproic Acid co-treated with dorsomorphin co-treated with 4-(5-benzo(1,3)dioxol-5-yl-4-pyridin-2-yl-1H-imidazol-2-yl)benzamide] results in increased expression of KRT18 mRNA (PMID 27188386)
- [NOG protein co-treated with Panobinostat co-treated with dorsomorphin co-treated with 4-(5-benzo(1,3)dioxol-5-yl-4-pyridin-2-yl-1H-imidazol-2-yl)benzamide] results in increased expression of KRT19 mRNA (PMID 27188386)
- [NOG protein co-treated with Phenylmercuric Acetate co-treated with dorsomorphin co-treated with 4-(5-benzo(1,3)dioxol-5-yl-4-pyridin-2-yl-1H-imidazol-2-yl)benzamide] results in increased expression of KRT19 mRNA (PMID 27188386)
- [NOG protein co-treated with Valproic Acid co-treated with dorsomorphin co-treated with 4-(5-benzo(1,3)dioxol-5-yl-4-pyridin-2-yl-1H-imidazol-2-yl)benzamide] results in increased expression of KRT19 mRNA (PMID 27188386)
- [NOG protein co-treated with Valproic Acid co-treated with dorsomorphin co-treated with 4-(5-benzo(1,3)dioxol-5-yl-4-pyridin-2-yl-1H-imidazol-2-yl)benzamide] results in increased expression of KRT222 mRNA (PMID 27188386)
- [NOG protein co-treated with Valproic Acid co-treated with dorsomorphin co-treated with 4-(5-benzo(1,3)dioxol-5-yl-4-pyridin-2-yl-1H-imidazol-2-yl)benzamide] results in increased expression of KRT23 mRNA (PMID 27188386)
- [NOG protein co-treated with entinostat co-treated with dorsomorphin co-treated with 4-(5-benzo(1,3)dioxol-5-yl-4-pyridin-2-yl-1H-imidazol-2-yl)benzamide] results in increased expression of KRT7 mRNA (PMID 27188386)
- [NOG protein co-treated with Phenylmercuric Acetate co-treated with dorsomorphin co-treated with 4-(5-benzo(1,3)dioxol-5-yl-4-pyridin-2-yl-1H-imidazol-2-yl)benzamide] results in increased expression of KRT7 mRNA (PMID 27188386)
- [NOG protein co-treated with Valproic Acid co-treated with dorsomorphin co-treated with 4-(5-benzo(1,3)dioxol-5-yl-4-pyridin-2-yl-1H-imidazol-2-yl)benzamide] results in increased expression of KRT7 mRNA (PMID 27188386)
- [NOG protein co-treated with entinostat co-treated with dorsomorphin co-treated with 4-(5-benzo(1,3)dioxol-5-yl-4-pyridin-2-yl-1H-imidazol-2-yl)benzamide] results in increased expression of KRT8 mRNA (PMID 27188386)
- [NOG protein co-treated with mercuric bromide co-treated with dorsomorphin co-treated with 4-(5-benzo(1,3)dioxol-5-yl-4-pyridin-2-yl-1H-imidazol-2-yl)benzamide] results in increased expression of KRT8 mRNA (PMID 27188386)
- [NOG protein co-treated with Panobinostat co-treated with dorsomorphin co-treated with 4-(5-benzo(1,3)dioxol-5-yl-4-pyridin-2-yl-1H-imidazol-2-yl)benzamide] results in increased expression of KRT8 mRNA (PMID 27188386)
- [NOG protein co-treated with p-Chloromercuribenzoic Acid co-treated with dorsomorphin co-treated with 4-(5-benzo(1,3)dioxol-5-yl-4-pyridin-2-yl-1H-imidazol-2-yl)benzamide] results in increased expression of KRT8 mRNA (PMID 27188386)
- [NOG protein co-treated with Phenylmercuric Acetate co-treated with dorsomorphin co-treated with 4-(5-benzo(1,3)dioxol-5-yl-4-pyridin-2-yl-1H-imidazol-2-yl)benzamide] results in increased expression of KRT8 mRNA (PMID 27188386)
- [NOG protein co-treated with trichostatin A co-treated with dorsomorphin co-treated with 4-(5-benzo(1,3)dioxol-5-yl-4-pyridin-2-yl-1H-imidazol-2-yl)benzamide] results in increased expression of KRT8 mRNA (PMID 27188386)
- [NOG protein co-treated with Valproic Acid co-treated with dorsomorphin co-treated with 4-(5-benzo(1,3)dioxol-5-yl-4-pyridin-2-yl-1H-imidazol-2-yl)benzamide] results in increased expression of KRT8 mRNA (PMID 27188386)
- [NOG protein co-treated with Mercuric Chloride co-treated with dorsomorphin co-treated with 4-(5-benzo(1,3)dioxol-5-yl-4-pyridin-2-yl-1H-imidazol-2-yl)benzamide] results in decreased expression of KRTAP1-5 mRNA (PMID 27188386)
- [NOG protein co-treated with Phenylmercuric Acetate co-treated with dorsomorphin co-treated with 4-(5-benzo(1,3)dioxol-5-yl-4-pyridin-2-yl-1H-imidazol-2-yl)benzamide] results in increased expression of KSR1 mRNA (PMID 27188386)
- [NOG protein co-treated with Phenylmercuric Acetate co-treated with dorsomorphin co-treated with 4-(5-benzo(1,3)dioxol-5-yl-4-pyridin-2-yl-1H-imidazol-2-yl)benzamide] results in decreased expression of KSR2 mRNA (PMID 27188386)
- [NOG protein co-treated with Phenylmercuric Acetate co-treated with dorsomorphin co-treated with 4-(5-benzo(1,3)dioxol-5-yl-4-pyridin-2-yl-1H-imidazol-2-yl)benzamide] results in increased expression of KTN1 mRNA (PMID 27188386)
- [NOG protein co-treated with Phenylmercuric Acetate co-treated with dorsomorphin co-treated with 4-(5-benzo(1,3)dioxol-5-yl-4-pyridin-2-yl-1H-imidazol-2-yl)benzamide] results in increased expression of KYNU mRNA (PMID 27188386)
- [NOG protein co-treated with Valproic Acid co-treated with dorsomorphin co-treated with 4-(5-benzo(1,3)dioxol-5-yl-4-pyridin-2-yl-1H-imidazol-2-yl)benzamide] results in increased expression of KYNU mRNA (PMID 27188386)
- [NOG protein co-treated with entinostat co-treated with dorsomorphin co-treated with 4-(5-benzo(1,3)dioxol-5-yl-4-pyridin-2-yl-1H-imidazol-2-yl)benzamide] results in increased expression of L1CAM mRNA (PMID 27188386)
- [NOG protein co-treated with methylmercuric chloride co-treated with dorsomorphin co-treated with 4-(5-benzo(1,3)dioxol-5-yl-4-pyridin-2-yl-1H-imidazol-2-yl)benzamide] results in increased expression of L1CAM mRNA (PMID 27188386)
- [NOG protein co-treated with Panobinostat co-treated with dorsomorphin co-treated with 4-(5-benzo(1,3)dioxol-5-yl-4-pyridin-2-yl-1H-imidazol-2-yl)benzamide] results in increased expression of L1CAM mRNA (PMID 27188386)
- [NOG protein co-treated with Phenylmercuric Acetate co-treated with dorsomorphin co-treated with 4-(5-benzo(1,3)dioxol-5-yl-4-pyridin-2-yl-1H-imidazol-2-yl)benzamide] results in increased expression of L1CAM mRNA (PMID 27188386)
- [NOG protein co-treated with trichostatin A co-treated with dorsomorphin co-treated with 4-(5-benzo(1,3)dioxol-5-yl-4-pyridin-2-yl-1H-imidazol-2-yl)benzamide] results in increased expression of L1CAM mRNA (PMID 27188386)
- [NOG protein co-treated with Valproic Acid co-treated with dorsomorphin co-treated with 4-(5-benzo(1,3)dioxol-5-yl-4-pyridin-2-yl-1H-imidazol-2-yl)benzamide] results in increased expression of L1CAM mRNA (PMID 27188386)
- [NOG protein co-treated with entinostat co-treated with dorsomorphin co-treated with 4-(5-benzo(1,3)dioxol-5-yl-4-pyridin-2-yl-1H-imidazol-2-yl)benzamide] results in increased expression of L1TD1 mRNA (PMID 27188386)
- [NOG protein co-treated with Phenylmercuric Acetate co-treated with dorsomorphin co-treated with 4-(5-benzo(1,3)dioxol-5-yl-4-pyridin-2-yl-1H-imidazol-2-yl)benzamide] results in decreased expression of L1TD1 mRNA (PMID 27188386)
- [NOG protein co-treated with trichostatin A co-treated with dorsomorphin co-treated with 4-(5-benzo(1,3)dioxol-5-yl-4-pyridin-2-yl-1H-imidazol-2-yl)benzamide] results in increased expression of L1TD1 mRNA (PMID 27188386)
- [NOG protein co-treated with Valproic Acid co-treated with dorsomorphin co-treated with 4-(5-benzo(1,3)dioxol-5-yl-4-pyridin-2-yl-1H-imidazol-2-yl)benzamide] results in increased expression of L1TD1 mRNA (PMID 27188386)
- [NOG protein co-treated with Vorinostat co-treated with dorsomorphin co-treated with 4-(5-benzo(1,3)dioxol-5-yl-4-pyridin-2-yl-1H-imidazol-2-yl)benzamide] results in increased expression of L1TD1 mRNA (PMID 27188386)
- [NOG protein co-treated with Mercuric Chloride co-treated with dorsomorphin co-treated with 4-(5-benzo(1,3)dioxol-5-yl-4-pyridin-2-yl-1H-imidazol-2-yl)benzamide] results in increased expression of L2HGDH mRNA (PMID 27188386)
- [NOG protein co-treated with trichostatin A co-treated with dorsomorphin co-treated with 4-(5-benzo(1,3)dioxol-5-yl-4-pyridin-2-yl-1H-imidazol-2-yl)benzamide] results in decreased expression of L3MBTL1 mRNA (PMID 27188386)
- [NOG protein co-treated with Valproic Acid co-treated with dorsomorphin co-treated with 4-(5-benzo(1,3)dioxol-5-yl-4-pyridin-2-yl-1H-imidazol-2-yl)benzamide] results in decreased expression of L3MBTL1 mRNA (PMID 27188386)
- [NOG protein co-treated with entinostat co-treated with dorsomorphin co-treated with 4-(5-benzo(1,3)dioxol-5-yl-4-pyridin-2-yl-1H-imidazol-2-yl)benzamide] results in increased expression of LACC1 mRNA (PMID 27188386)
- [NOG protein co-treated with mercuric bromide co-treated with dorsomorphin co-treated with 4-(5-benzo(1,3)dioxol-5-yl-4-pyridin-2-yl-1H-imidazol-2-yl)benzamide] results in increased expression of LACC1 mRNA (PMID 27188386)
- [NOG protein co-treated with Panobinostat co-treated with dorsomorphin co-treated with 4-(5-benzo(1,3)dioxol-5-yl-4-pyridin-2-yl-1H-imidazol-2-yl)benzamide] results in increased expression of LACC1 mRNA (PMID 27188386)
- [NOG protein co-treated with Phenylmercuric Acetate co-treated with dorsomorphin co-treated with 4-(5-benzo(1,3)dioxol-5-yl-4-pyridin-2-yl-1H-imidazol-2-yl)benzamide] results in increased expression of LACC1 mRNA (PMID 27188386)
- [NOG protein co-treated with trichostatin A co-treated with dorsomorphin co-treated with 4-(5-benzo(1,3)dioxol-5-yl-4-pyridin-2-yl-1H-imidazol-2-yl)benzamide] results in increased expression of LACC1 mRNA (PMID 27188386)
- [NOG protein co-treated with Valproic Acid co-treated with dorsomorphin co-treated with 4-(5-benzo(1,3)dioxol-5-yl-4-pyridin-2-yl-1H-imidazol-2-yl)benzamide] results in increased expression of LACC1 mRNA (PMID 27188386)
- [NOG protein co-treated with belinostat co-treated with dorsomorphin co-treated with 4-(5-benzo(1,3)dioxol-5-yl-4-pyridin-2-yl-1H-imidazol-2-yl)benzamide] results in increased expression of LACTB mRNA (PMID 27188386)
- [NOG protein co-treated with entinostat co-treated with dorsomorphin co-treated with 4-(5-benzo(1,3)dioxol-5-yl-4-pyridin-2-yl-1H-imidazol-2-yl)benzamide] results in increased expression of LACTB mRNA (PMID 27188386)
- [NOG protein co-treated with mercuric bromide co-treated with dorsomorphin co-treated with 4-(5-benzo(1,3)dioxol-5-yl-4-pyridin-2-yl-1H-imidazol-2-yl)benzamide] results in increased expression of LACTB mRNA (PMID 27188386)
- [NOG protein co-treated with Panobinostat co-treated with dorsomorphin co-treated with 4-(5-benzo(1,3)dioxol-5-yl-4-pyridin-2-yl-1H-imidazol-2-yl)benzamide] results in increased expression of LACTB mRNA (PMID 27188386)
- [NOG protein co-treated with Phenylmercuric Acetate co-treated with dorsomorphin co-treated with 4-(5-benzo(1,3)dioxol-5-yl-4-pyridin-2-yl-1H-imidazol-2-yl)benzamide] results in increased expression of LACTB mRNA (PMID 27188386)
- [NOG protein co-treated with trichostatin A co-treated with dorsomorphin co-treated with 4-(5-benzo(1,3)dioxol-5-yl-4-pyridin-2-yl-1H-imidazol-2-yl)benzamide] results in increased expression of LACTB mRNA (PMID 27188386)
- [NOG protein co-treated with Valproic Acid co-treated with dorsomorphin co-treated with 4-(5-benzo(1,3)dioxol-5-yl-4-pyridin-2-yl-1H-imidazol-2-yl)benzamide] results in increased expression of LACTB mRNA (PMID 27188386)
- [NOG protein co-treated with Phenylmercuric Acetate co-treated with dorsomorphin co-treated with 4-(5-benzo(1,3)dioxol-5-yl-4-pyridin-2-yl-1H-imidazol-2-yl)benzamide] results in decreased expression of LAGE3 mRNA (PMID 27188386)
- [NOG protein co-treated with Panobinostat co-treated with dorsomorphin co-treated with 4-(5-benzo(1,3)dioxol-5-yl-4-pyridin-2-yl-1H-imidazol-2-yl)benzamide] results in increased expression of LAMA2 mRNA (PMID 27188386)
- [NOG protein co-treated with Valproic Acid co-treated with dorsomorphin co-treated with 4-(5-benzo(1,3)dioxol-5-yl-4-pyridin-2-yl-1H-imidazol-2-yl)benzamide] results in increased expression of LAMA2 mRNA (PMID 27188386)
- [NOG protein co-treated with belinostat co-treated with dorsomorphin co-treated with 4-(5-benzo(1,3)dioxol-5-yl-4-pyridin-2-yl-1H-imidazol-2-yl)benzamide] results in increased expression of LAMA4 mRNA (PMID 27188386)
- [NOG protein co-treated with Panobinostat co-treated with dorsomorphin co-treated with 4-(5-benzo(1,3)dioxol-5-yl-4-pyridin-2-yl-1H-imidazol-2-yl)benzamide] results in increased expression of LAMA4 mRNA (PMID 27188386)
- [NOG protein co-treated with trichostatin A co-treated with dorsomorphin co-treated with 4-(5-benzo(1,3)dioxol-5-yl-4-pyridin-2-yl-1H-imidazol-2-yl)benzamide] results in increased expression of LAMA4 mRNA (PMID 27188386)
- [NOG protein co-treated with Vorinostat co-treated with dorsomorphin co-treated with 4-(5-benzo(1,3)dioxol-5-yl-4-pyridin-2-yl-1H-imidazol-2-yl)benzamide] results in increased expression of LAMA4 mRNA (PMID 27188386)
- [NOG protein co-treated with Phenylmercuric Acetate co-treated with dorsomorphin co-treated with 4-(5-benzo(1,3)dioxol-5-yl-4-pyridin-2-yl-1H-imidazol-2-yl)benzamide] results in increased expression of LAMA5 mRNA (PMID 27188386)
- [NOG protein co-treated with Phenylmercuric Acetate co-treated with dorsomorphin co-treated with 4-(5-benzo(1,3)dioxol-5-yl-4-pyridin-2-yl-1H-imidazol-2-yl)benzamide] results in increased expression of LAMB1 mRNA (PMID 27188386)
- [NOG protein co-treated with Valproic Acid co-treated with dorsomorphin co-treated with 4-(5-benzo(1,3)dioxol-5-yl-4-pyridin-2-yl-1H-imidazol-2-yl)benzamide] results in decreased expression of LAMB2P1 mRNA (PMID 27188386)
- [NOG protein co-treated with mercuric bromide co-treated with dorsomorphin co-treated with 4-(5-benzo(1,3)dioxol-5-yl-4-pyridin-2-yl-1H-imidazol-2-yl)benzamide] results in increased expression of LAMC2 mRNA (PMID 27188386)
- [NOG protein co-treated with Panobinostat co-treated with dorsomorphin co-treated with 4-(5-benzo(1,3)dioxol-5-yl-4-pyridin-2-yl-1H-imidazol-2-yl)benzamide] results in increased expression of LAMC2 mRNA (PMID 27188386)
- [NOG protein co-treated with Phenylmercuric Acetate co-treated with dorsomorphin co-treated with 4-(5-benzo(1,3)dioxol-5-yl-4-pyridin-2-yl-1H-imidazol-2-yl)benzamide] results in increased expression of LAMC2 mRNA (PMID 27188386)
- [NOG protein co-treated with trichostatin A co-treated with dorsomorphin co-treated with 4-(5-benzo(1,3)dioxol-5-yl-4-pyridin-2-yl-1H-imidazol-2-yl)benzamide] results in increased expression of LAMC2 mRNA (PMID 27188386)
- [NOG protein co-treated with Valproic Acid co-treated with dorsomorphin co-treated with 4-(5-benzo(1,3)dioxol-5-yl-4-pyridin-2-yl-1H-imidazol-2-yl)benzamide] results in increased expression of LAMC2 mRNA (PMID 27188386)
- [NOG protein co-treated with entinostat co-treated with dorsomorphin co-treated with 4-(5-benzo(1,3)dioxol-5-yl-4-pyridin-2-yl-1H-imidazol-2-yl)benzamide] results in increased expression of LAMC3 mRNA (PMID 27188386)
- [NOG protein co-treated with Valproic Acid co-treated with dorsomorphin co-treated with 4-(5-benzo(1,3)dioxol-5-yl-4-pyridin-2-yl-1H-imidazol-2-yl)benzamide] results in increased expression of LAMP1 mRNA (PMID 27188386)
- [NOG protein co-treated with entinostat co-treated with dorsomorphin co-treated with 4-(5-benzo(1,3)dioxol-5-yl-4-pyridin-2-yl-1H-imidazol-2-yl)benzamide] results in increased expression of LAMP2 mRNA (PMID 27188386)
- [NOG protein co-treated with mercuric bromide co-treated with dorsomorphin co-treated with 4-(5-benzo(1,3)dioxol-5-yl-4-pyridin-2-yl-1H-imidazol-2-yl)benzamide] results in increased expression of LAMP2 mRNA (PMID 27188386)
- [NOG protein co-treated with methylmercuric chloride co-treated with dorsomorphin co-treated with 4-(5-benzo(1,3)dioxol-5-yl-4-pyridin-2-yl-1H-imidazol-2-yl)benzamide] results in increased expression of LAMP2 mRNA (PMID 27188386)
- [NOG protein co-treated with Panobinostat co-treated with dorsomorphin co-treated with 4-(5-benzo(1,3)dioxol-5-yl-4-pyridin-2-yl-1H-imidazol-2-yl)benzamide] results in increased expression of LAMP2 mRNA (PMID 27188386)
- [NOG protein co-treated with Phenylmercuric Acetate co-treated with dorsomorphin co-treated with 4-(5-benzo(1,3)dioxol-5-yl-4-pyridin-2-yl-1H-imidazol-2-yl)benzamide] results in increased expression of LAMP2 mRNA (PMID 27188386)
- [NOG protein co-treated with trichostatin A co-treated with dorsomorphin co-treated with 4-(5-benzo(1,3)dioxol-5-yl-4-pyridin-2-yl-1H-imidazol-2-yl)benzamide] results in increased expression of LAMP2 mRNA (PMID 27188386)
- [NOG protein co-treated with Valproic Acid co-treated with dorsomorphin co-treated with 4-(5-benzo(1,3)dioxol-5-yl-4-pyridin-2-yl-1H-imidazol-2-yl)benzamide] results in increased expression of LAMP2 mRNA (PMID 27188386)
- [NOG protein co-treated with Phenylmercuric Acetate co-treated with dorsomorphin co-treated with 4-(5-benzo(1,3)dioxol-5-yl-4-pyridin-2-yl-1H-imidazol-2-yl)benzamide] results in increased expression of LAMP3 mRNA (PMID 27188386)
- [NOG protein co-treated with Valproic Acid co-treated with dorsomorphin co-treated with 4-(5-benzo(1,3)dioxol-5-yl-4-pyridin-2-yl-1H-imidazol-2-yl)benzamide] results in increased expression of LAMP3 mRNA (PMID 27188386)
- [NOG protein co-treated with Phenylmercuric Acetate co-treated with dorsomorphin co-treated with 4-(5-benzo(1,3)dioxol-5-yl-4-pyridin-2-yl-1H-imidazol-2-yl)benzamide] results in decreased expression of LARGE2 mRNA (PMID 27188386)
- [NOG protein co-treated with methylmercuric chloride co-treated with dorsomorphin co-treated with 4-(5-benzo(1,3)dioxol-5-yl-4-pyridin-2-yl-1H-imidazol-2-yl)benzamide] results in increased expression of LARP1 mRNA (PMID 27188386)
- [NOG protein co-treated with Phenylmercuric Acetate co-treated with dorsomorphin co-treated with 4-(5-benzo(1,3)dioxol-5-yl-4-pyridin-2-yl-1H-imidazol-2-yl)benzamide] results in increased expression of LARP1B mRNA (PMID 27188386)
- [NOG protein co-treated with Valproic Acid co-treated with dorsomorphin co-treated with 4-(5-benzo(1,3)dioxol-5-yl-4-pyridin-2-yl-1H-imidazol-2-yl)benzamide] results in increased expression of LARP1B mRNA (PMID 27188386)
- [NOG protein co-treated with entinostat co-treated with dorsomorphin co-treated with 4-(5-benzo(1,3)dioxol-5-yl-4-pyridin-2-yl-1H-imidazol-2-yl)benzamide] results in increased expression of LARP4 mRNA (PMID 27188386)
- [NOG protein co-treated with Mercuric Chloride co-treated with dorsomorphin co-treated with 4-(5-benzo(1,3)dioxol-5-yl-4-pyridin-2-yl-1H-imidazol-2-yl)benzamide] results in increased expression of LARP4 mRNA (PMID 27188386)
- [NOG protein co-treated with Phenylmercuric Acetate co-treated with dorsomorphin co-treated with 4-(5-benzo(1,3)dioxol-5-yl-4-pyridin-2-yl-1H-imidazol-2-yl)benzamide] results in increased expression of LARP6 mRNA (PMID 27188386)
- [NOG protein co-treated with Valproic Acid co-treated with dorsomorphin co-treated with 4-(5-benzo(1,3)dioxol-5-yl-4-pyridin-2-yl-1H-imidazol-2-yl)benzamide] results in increased expression of LARP6 mRNA (PMID 27188386)
- [NOG protein co-treated with entinostat co-treated with dorsomorphin co-treated with 4-(5-benzo(1,3)dioxol-5-yl-4-pyridin-2-yl-1H-imidazol-2-yl)benzamide] results in increased expression of LARP7 mRNA (PMID 27188386)
- [NOG protein co-treated with trichostatin A co-treated with dorsomorphin co-treated with 4-(5-benzo(1,3)dioxol-5-yl-4-pyridin-2-yl-1H-imidazol-2-yl)benzamide] results in decreased expression of LARS1 mRNA (PMID 27188386)
- [NOG protein co-treated with Valproic Acid co-treated with dorsomorphin co-treated with 4-(5-benzo(1,3)dioxol-5-yl-4-pyridin-2-yl-1H-imidazol-2-yl)benzamide] results in decreased expression of LARS1 mRNA (PMID 27188386)
- [NOG protein co-treated with Phenylmercuric Acetate co-treated with dorsomorphin co-treated with 4-(5-benzo(1,3)dioxol-5-yl-4-pyridin-2-yl-1H-imidazol-2-yl)benzamide] results in decreased expression of LASP1NB mRNA (PMID 27188386)
- [NOG protein co-treated with trichostatin A co-treated with dorsomorphin co-treated with 4-(5-benzo(1,3)dioxol-5-yl-4-pyridin-2-yl-1H-imidazol-2-yl)benzamide] results in decreased expression of LATS2 mRNA (PMID 27188386)
- [NOG protein co-treated with entinostat co-treated with dorsomorphin co-treated with 4-(5-benzo(1,3)dioxol-5-yl-4-pyridin-2-yl-1H-imidazol-2-yl)benzamide] results in increased expression of LAYN mRNA (PMID 27188386)
- [NOG protein co-treated with mercuric bromide co-treated with dorsomorphin co-treated with 4-(5-benzo(1,3)dioxol-5-yl-4-pyridin-2-yl-1H-imidazol-2-yl)benzamide] results in increased expression of LAYN mRNA (PMID 27188386)
- [NOG protein co-treated with Panobinostat co-treated with dorsomorphin co-treated with 4-(5-benzo(1,3)dioxol-5-yl-4-pyridin-2-yl-1H-imidazol-2-yl)benzamide] results in increased expression of LAYN mRNA (PMID 27188386)
- [NOG protein co-treated with p-Chloromercuribenzoic Acid co-treated with dorsomorphin co-treated with 4-(5-benzo(1,3)dioxol-5-yl-4-pyridin-2-yl-1H-imidazol-2-yl)benzamide] results in increased expression of LAYN mRNA (PMID 27188386)
- [NOG protein co-treated with Phenylmercuric Acetate co-treated with dorsomorphin co-treated with 4-(5-benzo(1,3)dioxol-5-yl-4-pyridin-2-yl-1H-imidazol-2-yl)benzamide] results in increased expression of LAYN mRNA (PMID 27188386)
- [NOG protein co-treated with trichostatin A co-treated with dorsomorphin co-treated with 4-(5-benzo(1,3)dioxol-5-yl-4-pyridin-2-yl-1H-imidazol-2-yl)benzamide] results in increased expression of LAYN mRNA (PMID 27188386)
- [NOG protein co-treated with Valproic Acid co-treated with dorsomorphin co-treated with 4-(5-benzo(1,3)dioxol-5-yl-4-pyridin-2-yl-1H-imidazol-2-yl)benzamide] results in increased expression of LAYN mRNA (PMID 27188386)
- [NOG protein co-treated with entinostat co-treated with dorsomorphin co-treated with 4-(5-benzo(1,3)dioxol-5-yl-4-pyridin-2-yl-1H-imidazol-2-yl)benzamide] results in decreased expression of LCA5 mRNA (PMID 27188386)
- [NOG protein co-treated with trichostatin A co-treated with dorsomorphin co-treated with 4-(5-benzo(1,3)dioxol-5-yl-4-pyridin-2-yl-1H-imidazol-2-yl)benzamide] results in decreased expression of LCA5 mRNA (PMID 27188386)
- [NOG protein co-treated with entinostat co-treated with dorsomorphin co-treated with 4-(5-benzo(1,3)dioxol-5-yl-4-pyridin-2-yl-1H-imidazol-2-yl)benzamide] results in increased expression of LCK mRNA (PMID 27188386)
- [NOG protein co-treated with p-Chloromercuribenzoic Acid co-treated with dorsomorphin co-treated with 4-(5-benzo(1,3)dioxol-5-yl-4-pyridin-2-yl-1H-imidazol-2-yl)benzamide] results in increased expression of LCN1 mRNA (PMID 27188386)
- [NOG protein co-treated with Phenylmercuric Acetate co-treated with dorsomorphin co-treated with 4-(5-benzo(1,3)dioxol-5-yl-4-pyridin-2-yl-1H-imidazol-2-yl)benzamide] results in decreased expression of LCOR mRNA (PMID 27188386)
- [NOG protein co-treated with Phenylmercuric Acetate co-treated with dorsomorphin co-treated with 4-(5-benzo(1,3)dioxol-5-yl-4-pyridin-2-yl-1H-imidazol-2-yl)benzamide] results in increased expression of LCP1 mRNA (PMID 27188386)
- [NOG protein co-treated with Valproic Acid co-treated with dorsomorphin co-treated with 4-(5-benzo(1,3)dioxol-5-yl-4-pyridin-2-yl-1H-imidazol-2-yl)benzamide] results in increased expression of LCP2 mRNA (PMID 27188386)
- [NOG protein co-treated with belinostat co-treated with dorsomorphin co-treated with 4-(5-benzo(1,3)dioxol-5-yl-4-pyridin-2-yl-1H-imidazol-2-yl)benzamide] results in decreased expression of LCTL mRNA (PMID 27188386)
- [NOG protein co-treated with entinostat co-treated with dorsomorphin co-treated with 4-(5-benzo(1,3)dioxol-5-yl-4-pyridin-2-yl-1H-imidazol-2-yl)benzamide] results in decreased expression of LCTL mRNA (PMID 27188386)
- [NOG protein co-treated with Panobinostat co-treated with dorsomorphin co-treated with 4-(5-benzo(1,3)dioxol-5-yl-4-pyridin-2-yl-1H-imidazol-2-yl)benzamide] results in decreased expression of LCTL mRNA (PMID 27188386)
- [NOG protein co-treated with Phenylmercuric Acetate co-treated with dorsomorphin co-treated with 4-(5-benzo(1,3)dioxol-5-yl-4-pyridin-2-yl-1H-imidazol-2-yl)benzamide] results in decreased expression of LCTL mRNA (PMID 27188386)
- [NOG protein co-treated with trichostatin A co-treated with dorsomorphin co-treated with 4-(5-benzo(1,3)dioxol-5-yl-4-pyridin-2-yl-1H-imidazol-2-yl)benzamide] results in decreased expression of LCTL mRNA (PMID 27188386)
- [NOG protein co-treated with Valproic Acid co-treated with dorsomorphin co-treated with 4-(5-benzo(1,3)dioxol-5-yl-4-pyridin-2-yl-1H-imidazol-2-yl)benzamide] results in decreased expression of LCTL mRNA (PMID 27188386)
- [NOG protein co-treated with Phenylmercuric Acetate co-treated with dorsomorphin co-treated with 4-(5-benzo(1,3)dioxol-5-yl-4-pyridin-2-yl-1H-imidazol-2-yl)benzamide] results in decreased expression of LDB2 mRNA (PMID 27188386)
- [NOG protein co-treated with trichostatin A co-treated with dorsomorphin co-treated with 4-(5-benzo(1,3)dioxol-5-yl-4-pyridin-2-yl-1H-imidazol-2-yl)benzamide] results in increased expression of LDB2 mRNA (PMID 27188386)
